MRS 1191
Homo sapiens, Comparative Toxicogenomics Database, MeSH C107728

Effects on cell and tissue processes:
- MRS 1191 inhibits the reaction [Resveratrol affects negative regulation of cell population proliferation], in Colon, Cell Line, Tumor (PMID 23650147)
